MNXR149370: 7-deoxyloganate,NADPH:oxygen oxidoreductase (7a-hydroxylating)

Reaction: H(+) (MNXM1) + 7-deoxyloganate (MNXM5578) + O2 (MNXM735438) + NADPH (MNXM738702) = loganate (MNXM2252) + NADP(+) (MNXM5) + H2O (WATER)
Mass and charge balanced.
Compounds:
- H(+) (MNXM1; mnx:PROTON), H, charge 1, SMILES [H+]
- 7-deoxyloganate (MNXM5578; chebi:76844), C16H23O9, charge -1, SMILES C[C@H]1CC[C@@H]2C(C(=O)[O-])=CO[C@@H](O[C@@H]3O[C@H](CO)[C@@H](O)[C@H](O)[C@H]3O)[C@@H]21
- O2 (MNXM735438; chebi:15379), O2, charge 0, SMILES O=O
- NADPH (MNXM738702; chebi:57783), C21H26N7O17P3, charge -4, SMILES NC(=O)C1=CN([C@@H]2O[C@H](COP(=O)([O-])OP(=O)([O-])OC[C@H]3O[C@@H](N4C=NC5=C4N=CN=C5N)[C@H](OP(=O)([O-])[O-])[C@@H]3O)[C@@H](O)[C@H]2O)C=CC1
- loganate (MNXM2252; chebi:18052), C16H23O10, charge -1, SMILES C[C@@H]1[C@H]2[C@H](O[C@@H]3O[C@H](CO)[C@@H](O)[C@H](O)[C@H]3O)OC=C(C(=O)[O-])[C@H]2C[C@@H]1O
- NADP(+) (MNXM5; chebi:58349), C21H25N7O17P3, charge -3, SMILES NC(=O)C1=CC=C[N+]([C@@H]2O[C@H](COP(=O)([O-])OP(=O)([O-])OC[C@H]3O[C@@H](N4C=NC5=C4N=CN=C5N)[C@H](OP(=O)([O-])[O-])[C@@H]3O)[C@@H](O)[C@H]2O)=C1
- H2O (WATER; mnx:WATER), H2O, charge 0, SMILES [H]O[H]
EC numbers: 1.14.13.74 (Transferred entry: 1.14.14.85)

The same reaction in each source database:
- ModelSEED rxn04065 (7-deoxyloganate,NADPH:oxygen oxidoreductase (7a-hydroxylating); R05832): NADPH + O2 + H+ + 7-Deoxyloganate = H2O + NADP + Loganate
